# Nitrendipine Predicted Metabolism Pathway new (PW176106)

Organism: Homo sapiens
Category: Metabolic

## Summary
Metabolites of Nitrendipine are predicted with biotransformer.

## Proteins
Cytochrome P450 3A4 (CYP3A4, P08684)

## Compounds and other labels in the diagram
Liver; Nitrendipine

## References
PMID 35536252